protein-tyrosine sulfotransferase
Rhea reaction RHEA:16801

Enzyme classification: EC 2.8.2.20, protein-tyrosine sulfotransferase
Equation: L-tyrosyl-[protein] + 3'-phosphoadenylyl sulfate = O-sulfo-L-tyrosine-[protein] + adenosine 3',5'-bisphosphate + H(+)
Left side:
- L-tyrosyl-[protein]: GENERIC:10136; reactive part L-tyrosine residue (CHEBI:46858)
- 3'-phosphoadenylyl sulfate [3'-phosphonato-5'-adenylyl sulfate(4−)]: CHEBI:58339; formula C10H11N5O13P2S, charge -4; SMILES Nc1ncnc2c1ncn2[C@@H]1O[C@H](COP(=O)([O-])OS(=O)(=O)[O-])[C@@H](OP(=O)([O-])[O-])[C@H]1O
Right side:
- O-sulfo-L-tyrosine-[protein]: GENERIC:11688; reactive part L-tyrosine O-sulfate residue (CHEBI:65286)
- adenosine 3',5'-bisphosphate [adenosine 3',5'-bismonophosphate(4−)]: CHEBI:58343; formula C10H11N5O10P2, charge -4; SMILES Nc1ncnc2c1ncn2[C@@H]1O[C@H](COP(=O)([O-])[O-])[C@@H](OP(=O)([O-])[O-])[C@H]1O
- H(+) [hydron]: CHEBI:15378; formula H, charge 1; SMILES [H+]
Reaction SMILES (left to right): *N[C@@H](CC1=CC=C(O)C=C1)C(*)=O.NC1=NC=NC2=C1N=CN2[C@@H]1O[C@H](COP(=O)([O-])OS(=O)(=O)[O-])[C@@H](OP(=O)([O-])[O-])[C@H]1O>>*N[C@@H](CC1=CC=C(OS(=O)(=O)[O-])C=C1)C(*)=O.NC1=NC=NC2=C1N=CN2[C@@H]1O[C@H](COP(=O)([O-])[O-])[C@@H](OP(=O)([O-])[O-])[C@H]1O.[H+]
Status: approved, chemically balanced.
Gene Ontology function: GO:0008476 protein-tyrosine sulfotransferase activity
Cross-references: MetaCyc PROTEIN-TYROSINE-SULFOTRANSFERASE-RXN; KEGG R02586

Enzymes curated in Swiss-Prot (15 proteins, 11 organisms):
- Arabidopsis thaliana (Mouse-ear cress): TPST, Protein-tyrosine sulfotransferase (Q3EDG5; experimental; PMID:19666544)
- Homo sapiens (Human): TPST1, Protein-tyrosine sulfotransferase 1 (O60507; experimental; PMID:28821720, PMID:9501187, PMID:9733778); TPST2, Protein-tyrosine sulfotransferase 2 (O60704; experimental; PMID:9733778)
- Mus musculus (Mouse): Tpst1, Protein-tyrosine sulfotransferase 1 (O70281; experimental; PMID:9501187); Tpst2, Protein-tyrosine sulfotransferase 2 (O88856; experimental; PMID:9733778)
- Rattus norvegicus (Rat): Tpst1, Protein-tyrosine sulfotransferase 1 (Q3KR92; experimental; PMID:9501187); Tpst2, Protein-tyrosine sulfotransferase 2 (Q5RJS8; by similarity)
- Bos taurus (Bovine): TPST2, Protein-tyrosine sulfotransferase 2 (Q3SYY2; by similarity)
- Caenorhabditis briggsae: tpst-2, Putative protein-tyrosine sulfotransferase (A8XLL3; by similarity)
- Caenorhabditis elegans: tpst-1, Protein-tyrosine sulfotransferase A (O77081; by similarity); tpst-2, Putative protein-tyrosine sulfotransferase (Q20351; by similarity)
- Danio rerio (Zebrafish) (Brachydanio rerio): tpst1, Protein-tyrosine sulfotransferase 1 (Q9PTE6; by similarity)
- Drosophila melanogaster (Fruit fly): Tpst, Protein-tyrosine sulfotransferase (Q9VYB7)
- Gallus gallus (Chicken): TPST2, Protein-tyrosine sulfotransferase 2 (Q5ZJI0; by similarity)
- Macaca fascicularis (Crab-eating macaque) (Cynomolgus monkey): TPST2, Protein-tyrosine sulfotransferase 2 (Q4R863; by similarity)

Literature: PMID:19666544, PMID:6577005, PMID:1737745
